MNXR201727: reaction in the MetaNetX namespace

Reaction: diphosphate + (E)-4-coumaroyl-AMP = (E)-4-coumarate + H(+) + ATP
Mass and charge balanced.
Compounds:
- diphosphate (MNXM11; chebi:33019), HO7P2, charge -3, SMILES [H]OP(=O)([O-])OP(=O)([O-])[O-]
- (E)-4-coumaroyl-AMP (MNXM1377711; chebi:192348), C19H19N5O9P, charge -1, SMILES NC1=NC=NC2=C1N=CN2[C@@H]1O[C@H](COP(=O)([O-])OC(=O)/C=C/C2=CC=C(O)C=C2)[C@@H](O)[C@H]1O
- (E)-4-coumarate (MNXM1370019; chebi:12876), C9H7O3, charge -1, SMILES O=C([O-])/C=C/C1=CC=C(O)C=C1
- H(+) (MNXM1; mnx:PROTON), H, charge 1, SMILES [H+]
- ATP (MNXM3; chebi:30616), C10H12N5O13P3, charge -4, SMILES NC1=NC=NC2=C1N=CN2[C@@H]1O[C@H](COP(=O)([O-])OP(=O)([O-])OP(=O)([O-])[O-])[C@@H](O)[C@H]1O

The same reaction in each source database:
- Rhea 72419: (E)-4-coumarate + ATP + H(+) = (E)-4-coumaroyl-AMP + diphosphate
